Functional roles, each with the reactions it catalyses.

GTP cyclohydrolase I (EC 3.5.4.16) type 1
  H2O + GTP => Formate + H+ + 7,8-Dihydroneopterin 3'-triphosphate (rxn00299)
  H2O + GTP <=> Formamidopyrimidine nucleoside triphosphate (rxn00302)
  2,5-Diamino-6-(5'-triphosphoryl-3',4'-trihydroxy-2'-oxopentyl)- amino-4-oxopyrimidine => H2O + 7,8-Dihydroneopterin 3'-triphosphate (rxn03174)
  H2O + Formamidopyrimidine nucleoside triphosphate <=> Formate + H+ + 2,5-Diaminopyrimidine nucleoside triphosphate (rxn03419)
  2,5-Diaminopyrimidine nucleoside triphosphate <=> 2,5-Diamino-6-(5'-triphosphoryl-3',4'-trihydroxy-2'-oxopentyl)- amino-4-oxopyrimidine (rxn03421)
GTP cyclohydrolase I (EC 3.5.4.16) type 2
  H2O + GTP => Formate + H+ + 7,8-Dihydroneopterin 3'-triphosphate (rxn00299)
  H2O + GTP <=> Formamidopyrimidine nucleoside triphosphate (rxn00302)
  2,5-Diamino-6-(5'-triphosphoryl-3',4'-trihydroxy-2'-oxopentyl)- amino-4-oxopyrimidine => H2O + 7,8-Dihydroneopterin 3'-triphosphate (rxn03174)
  H2O + Formamidopyrimidine nucleoside triphosphate <=> Formate + H+ + 2,5-Diaminopyrimidine nucleoside triphosphate (rxn03419)
  2,5-Diaminopyrimidine nucleoside triphosphate <=> 2,5-Diamino-6-(5'-triphosphoryl-3',4'-trihydroxy-2'-oxopentyl)- amino-4-oxopyrimidine (rxn03421)
Putative DHNTP pyrophosphatase
  3 H2O + 7,8-Dihydroneopterin 3'-triphosphate => 3 Phosphate + 2 H+ + Dihydroneopterin (rxn03167)
Dihydroneopterin aldolase (EC 4.1.2.25)
  Dihydroneopterin <=> Glycolaldehyde + 6-hydroxymethyl dihydropterin (rxn02504)
Dihydropteroate synthase (EC 2.5.1.15)
  ABEE + 6-hydroxymethyl dihydropterin <=> H2O + Dihydropteroate (rxn02200)
  ABEE + 2-Amino-4-hydroxy-6-hydroxymethyl-7-8-dihydropteridinediphosphate => PPi + Dihydropteroate (rxn02201)
Dihydrofolate synthase (EC 6.3.2.12)
  ATP + L-Glutamate + Tetrahydrofolate <=> ADP + Phosphate + H+ + THF-L-glutamate (rxn00689)
  ATP + L-Glutamate + 10-Formyltetrahydrofolate <=> ADP + Phosphate + H+ + 10-Formyl-THF-L-glutamate (rxn01210)
  ATP + L-Glutamate + Dihydropteroate <=> ADP + Phosphate + H+ + Dihydrofolate (rxn01603)
Folylpolyglutamate synthase (EC 6.3.2.17)
  ATP + L-Glutamate + Tetrahydrofolate <=> ADP + Phosphate + H+ + THF-L-glutamate (rxn00689)
  ATP + L-Glutamate + 10-Formyltetrahydrofolate <=> ADP + Phosphate + H+ + 10-Formyl-THF-L-glutamate (rxn01210)
  ATP + L-Glutamate + Dihydropteroate <=> ADP + Phosphate + H+ + Dihydrofolate (rxn01603)
Alternative dihydrofolate reductase 2
  NADP + Tetrahydrofolate <=> NADPH + H+ + Dihydrofolate (rxn00686)
  NADP + Dihydrofolate <=> NADPH + H+ + Folate (rxn01602)
Dihydrofolate reductase (EC 1.5.1.3)
  NADP + Tetrahydrofolate <=> NADPH + H+ + Dihydrofolate (rxn00686)
  NADP + Dihydrofolate <=> NADPH + H+ + Folate (rxn01602)
FolM Alternative dihydrofolate reductase 1
  NADP + Tetrahydrofolate <=> NADPH + H+ + Dihydrofolate (rxn00686)
  NADP + Dihydrofolate <=> NADPH + H+ + Folate (rxn01602)
Dihydroneopterin triphosphate pyrophosphohydolase
  H2O + Dihydroneopterin phosphate => Phosphate + Dihydroneopterin (rxn03168)
  H2O + 7,8-Dihydroneopterin 3'-triphosphate => PPi + H+ + Dihydroneopterin phosphate (rxn03173)
Dihydroneopterin triphosphate pyrophosphohydolase type 2
  H2O + 7,8-Dihydroneopterin 3'-triphosphate => PPi + H+ + Dihydroneopterin phosphate (rxn03173)
Methylenetetrahydrofolate dehydrogenase (NADP+) (EC 1.5.1.5)
  NADP + 5-10-Methylenetetrahydrofolate <=> NADPH + 5-10-Methenyltetrahydrofolate (rxn00907)
  H2O + 5-10-Methenyltetrahydrofolate <=> H+ + 10-Formyltetrahydrofolate (rxn01211)
Para-aminobenzoate synthase, amidotransferase component (EC 2.6.1.85)
  L-Glutamine + Chorismate <=> L-Glutamate + ADC (rxn01257)
Para-aminobenzoate synthase, aminase component (EC 2.6.1.85)
  L-Glutamine + Chorismate <=> L-Glutamate + ADC (rxn01257)
Alternative Folylglutamate Synthase
  ATP + L-Glutamate + Tetrahydrofolate <=> ADP + Phosphate + H+ + THF-L-glutamate (rxn00689)
Transaldolase (EC 2.2.1.2)
  Glyceraldehyde3-phosphate + Sedoheptulose7-phosphate <=> D-fructose-6-phosphate + D-Erythrose4-phosphate (rxn01333)
2-amino-4-hydroxy-6-hydroxymethyldihydropteridine pyrophosphokinase (EC 2.7.6.3)
  ATP + 6-hydroxymethyl dihydropterin <=> AMP + H+ + 2-Amino-4-hydroxy-6-hydroxymethyl-7-8-dihydropteridinediphosphate (rxn02503)
Aminodeoxychorismate lyase (EC 4.1.3.38)
  ADC => Pyruvate + H+ + ABEE (rxn03841)

These steps belong to the SEED subsystem Folate Biosynthesis (Phoenix copy) .
Class: Experimental Subsystems